Organism: Homo sapiens
EC: 2.3.1.199

## Function
Condensing enzyme that elongates saturated and monounsaturated very long chain fatty acids (VLCFAs). Elongates C24:0 and C26:0 acyl-CoAs. Seems to represent a photoreceptor-specific component of the fatty acid elongation system residing on the endoplasmic reticulum. May be implicated in docosahexaenoic acid (DHA) biosynthesis, which requires dietary consumption of the essential alpha-linolenic acid and a subsequent series of three elongation steps. May play a critical role in early brain and skin development.

## Reactions catalysed
Docosapentaenoic acid (22n-3) => Tetracosapentaenoic acid (24:5n-3)
Adrenic acid => Tetracosatetraenoic acid (24:4n-6)

Enzyme or complex: Elongation of very long chain fatty acids protein 4 (ELOVL4, UniProt Q9GZR5)